Relations of Homo sapiens OR5C1 in Comparative Toxicogenomics Database, through Pathway Commons

OR5C1 is affected by Resveratrol [PMID 23557933]; aflatoxin B1 [PMID 27153756].